5-hydroxytryptamine-3A receptor complex
Organism: Homo sapiens
Complex Portal accession: CPX-2175
Also called: 5-HT-3A receptor complex; 5-HT3A receptor complex; 5HT3A receptor complex; 5-HT-3A-R complex; 5-HT3AR complex; 5-HT3A-R complex; 5HT3AR complex; HT-R3-A complex; HTR3-A complex; Serotonin-gated receptor channel; 5-hydroxytryptamine 3A receptor complex; 5-hydroxytryptamine-gated receptor channel; 5-hydroxytryptamine-gated receptor 3A complex; 5-HT3-A receptor complex; 5HT-3A receptor complex; 5HT3-A receptor complex; 5-HT-3AR complex; 5HT3A-R complex; HT-R3A complex; HTR3A complex; Serotonin-3A receptor complex; Serotonin 3A receptor complex; Serotonin receptor 3A complex; Serotonin-gated receptor 3A complex; Serotonin-activated receptor 3A complex; Serotonin 3 (5-HT3) receptor; 5-hydroxytryptamine-3A ion channel receptor complex; 5-hydroxytryptamine-3A cation-selective channel receptor complex; 5-hydroxytryptamine-3A cation channel receptor complex; 5-hydroxytryptamine receptor 3A complex
Assembly: Homopentamer

Inward-rectifying, ligand-gated ion channel, which when activated by 5-hydroxytryptamine (5-HT, serotonin) causes fast neuronal depolarization and excitation or modulation of neurotransmitter release depending on their neuronal localisation (central and/or peripheral nervous system). A cation-specific, but otherwise relatively non-selective, ion channel with low conductance. Ca2+-permeability is related to subunit composition with 5HT3A homopentamers being more permeable than 5HT3A/B heteropentamers. Found pre- and post-synaptically but with different properties - pre-synaptic 5-HT3 receptors are predominantly calcium-permeant while post-synaptic receptors are permeant to Na+ and K+. Also Mg2+ permeant. Pre-synaptic depolarisations are generally slower than post-synaptic depolarisations. 5-HT3 receptors increase the frequency of spontaneous excitatory post-synaptic currents (sEPSCs) or miniature EPSCs (mEPSCs). These may be related to 5-HT3-induced depolarisation of pre-synaptic membranes and subsequent activation of cholinergic or glutamatergic neurotransmissions or evoked excitatory post-synaptic currents (eEPSCs) or spontaneous inhibitory post-synaptic currents (sIPSCs) related to GABAergic neurotransmissions post-synaptic 5-HT3 receptor activation. Due to different residues in transmembrane domain M2 of the 5-HT3A and 5-HT3B subunits the 5-HT3A/B heteromeric receptors are more efficient conductors than 5-HT3A homomeric receptors and have increased agonist and antagonist affinity. Homomeric receptors recover faster from desensitisation but are probably less prevalent in vivo. High levels of expression are found in the vagal terminals of the dorsal vagal complex where it is involved in the vomiting reflex (especially post-operative and chemotherapy- and radiation-induced vomiting and nausea), in the amygdala and the hippocampi. 5-HT3 receptor antagonists therefore act as effective anti-emetic drugs. Lower levels of expression are found in the forebrain with higher relative expression in the striatum than the cortical regions. Involved in processes associated with emotion, cognition, memory and pain perception. Involved in ganglionic transmission in the myenteric plexus in the mucosal layer and expressed in the gastrointestinal (GI) tract where serotonin mediates control over a variety of physiological functions such as the contraction/relaxation of smooth muscle, and peristaltic and secretory reflexes, directly or indirectly through intrinsic primary afferent neurons. Plays an important role in the regulation of inflammation and immune responses in the peripheral nervous system. Activation of 5-HT3 receptors on visceral afferents in some irritable bowel syndrome (IBS) patients results in visceral hypersensitivity. Chaperone proteins assist assembly, modifications and export from the ER followed by transport in vesicle-like structures along microtubules to the plasma membrane where they typically form clusters in F-actin-rich regions.

Properties: Pentamer that forms a central channel. Each subunit consists of a large, N-terminal, extracellular domain, four transmembrane (TM) domains (M1-M4), of which M2 lines the channel, as well as intra- and extracellular loops connecting the TM domains and an extracellular C-terminus. Cation selectivity is determined by the M2 TM domain as well as the cytoplasmic M3-M4 loop while conductance efficiency is related to residues in the M3-M4 loop. The 5-HT3A subunits, at least, are N-glycosylated and phosphorylated in the cytoplasmic M3-M4 loop. The 5-HT3A subunit exists as different splice variants in different mammalian species, some of which are only functional in complex with canonical chains. In the 5-HT3A/B heteromer, the 5-HT3A shields the ER-retention signal of the 5-HT3B subunit allowing export of the heteromeric complex from the ER to the plasma membrane.

Gene Ontology: transmembrane transport (GO:0055085); serotonin binding (GO:0051378); serotonin-gated cation-selective channel activity (GO:0022850); serotonin-activated cation-selective channel complex (GO:1904602); serotonin receptor signaling pathway (GO:0007210)

Components:
1. HTR3A (5-hydroxytryptamine receptor 3A, UniProt P46098), 5 copies

Ligands: Serotonin (5-hydroxytryptamine, CHEBI:28790)
Disease: Schizophrenia [MONDO:0005090]: A severe emotional disorder of psychotic depth characteristically marked by a retreat from reality with delusion formation, HALLUCINATIONS, emotional disharmony, and regressive behaviour.; Depression [EFO:0003761]: Severe mental disorder with onset in MIDDLE AGE, marked by withdrawl, abnormal affect, disturbed intellectual processes, and there may be regression.; Bipolar disorder [MONDO:0004985]: A major affective disorder marked by severe mood swings (manic or major depressive episodes) and a tendency to remission and recurrence.; Post-operative nausea and vomiting [EFO:0004888]: Emesis and queasiness occurring after anesthesia.; Chemotherapy-induced nausea and vomiting [EFO:0006911]: Emesis and queasiness occurring after chemotherapy.; Radiation-induced nausea and vomiting [EFO:0006912]: Emesis and queasiness occurring after radiotherapy.
Reactome: R-HSA-6792757
Evidence: physical interaction evidence used in manual assertion (ECO:0000353); intact:EBI-11163778
References: PMID 24528238, PMID 16116092, PMID 17392525